Kinetic measurements of one enzymatic reaction
Homo sapiens: alpha-L-fucosidase (EC 3.2.1.51), FUCA1 (P04066). Source: Isoenzymes of human liver alpha-L-fucosidase: chemical relationship, kinetic studies, and immunochemical characterization (PMID 26863).
  forward direction; tissue liver; rate law Michaelis-Menten; pH 5, 37 °C; Km(p-Nitrophenyl-alpha-L-fucopyranoside) 0.00053 ± 0.00019 M
  forward direction; tissue liver; rate law Michaelis-Menten; pH 5, 37 °C; Km(p-Nitrophenyl-alpha-L-fucopyranoside) 0.00024 ± 0.00011 M
  forward direction; tissue liver; rate law Michaelis-Menten; pH 5, 37 °C; Km(p-Nitrophenyl-alpha-L-fucopyranoside) 0.00028 ± 0.00011 M
  forward direction; tissue liver; rate law Michaelis-Menten; pH 5, 37 °C; Km(p-Nitrophenyl-alpha-L-fucopyranoside) 0.00028 ± 0.00015 M
  forward direction; tissue liver; rate law Michaelis-Menten; pH 5, 37 °C; Km(p-Nitrophenyl-alpha-L-fucopyranoside) 0.00021 ± 5e-05 M
  forward direction; tissue liver; rate law Michaelis-Menten; pH 5, 37 °C; Km(p-Nitrophenyl-alpha-L-fucopyranoside) 0.00018 ± 7e-05 M
  forward direction; tissue liver; rate law Michaelis-Menten; pH 5, 37 °C; Km(p-Nitrophenyl-alpha-L-fucopyranoside) 0.00017 ± 1e-05 M
  forward direction; tissue liver; rate law Michaelis-Menten; pH 5, 37 °C; Km(p-Nitrophenyl-alpha-L-fucopyranoside) 0.00043 ± 3e-05 M

Reaction: H2O + p-Nitrophenyl-alpha-L-fucopyranoside <-> L-Fucose + p-Nitrophenol (SABIO-RK)